SynGO synapse annotation of Arf6
GO-CAM causal activity model. Organism: Rattus norvegicus.
Rationale: ARF6 protects mature dendritic spines from tetrodotoxin (inactivity)-induced destabilization in cultured hippocampal neurons. 21/2/2018 Pim Fig.2: "ARF6 promotes spine formation" - "ARF6 T157A increased the linear density of dendritic spines (defined as dendritic protrusions of 0.4-3 μm in length with or without a head), with a concomitant decrease in the density of filopodia (defined as dendritic protrusions of 3-10 μm in length) and hence no change in the density of total dendritic protrusions (spine plus filopodia) (Fig. 2A-D). ARF6 T157A also decreased the length of dendritic protrusions (Fig. 2E,H) and increased the localization of PSD-95 in dendritic spines (Fig. 2G)." Fig.5: "Knockdown of EFA6A and ARF6 by siRNA results in a decrease in spine formation" - Knockdown of ARF6 in cultured neurons (DIV 13-16) led to a decrease in spine density, with a concomitant increase in filopodia density (Fig. 5A-D), probably because of a reduced filopodia-to-spine conversion...Knockdown of EFA6A also resulted in similar changes, although to a lesser extent in some parameters, compared with ARF6 knockdown (Fig. 5A-J)." Fig.6: "ARF6 is required for the conversion of filopodia to spines and stabilization of early spines" - " ARF6 knockdown markedly decreased the percentage of filopodia converted to spines (Fig. 6D), indicating that ARF6 is required for filopodia-to-spine conversion. When spines were monitored, ARF6 knockdown increased the percentage of spines disappeared but did not affect that converted to filopodia (Fig. 6E), indicating that ARF6 is required for the stabilization of early spines, in addition to filopodia-to-spine conversion." Fig.8: "ARF6 and EFA6A protect mature spines from destabilization." - "neurons expressing ARF6 T157A or EFA6A (DIV 17-20) were resistant to TTX-induced elongation of spines, with complete protection seen in ARF6 T157A (Fig. 8A-F). These results suggest that ARF6 and EFA6A may be involved in the stabilization of mature spines at the later stages." Note: EFA6A is shown to act via ARF6. ARF6 and EFA6A are shown to: "In support of this, overexpression of an active form of ARF6 (T157A) promotes spine formation even at an early stage (DIV 11), whereas siRNA knockdown of ARF6 suppresses it. Critically, our live imaging results demonstrate that ARF6 is required for the conversion of filopodia to spines and stabilization of early spines. Active ARF6 (T157A) also causes a decrease in protrusion length and increases in protrusion width and spine localization of PSD-95, all of which may reflect a morphological maturation accompanying filopodia-to-spine conversion. Conversely, siRNA knockdown of ARF6 results in increased protrusion length and decreased protrusion width and spine localization of PSD-95. Last, ARF6 protects mature spines from TTX-induced destabilization." - Together, these data point to a role in formation and maintenance of PSD's. Experimental description: Materials and Methods Hippocampal neuron culture, transfection, and immunocytochemistry. Cultured hippocampal neurons were prepared from embryonic day 18 rat brain. Expression and small interfering RNA constructs. Full-length EFA6A (rat and human), ARF1, ARF3, and ARF5 (human), and ARF6 (rat) were amplified by PCR from human and rat brain cDNAs.

Annotated activities:
1. activity of Arf6 [RNAi, cell-based assay, confocal microscopy, over expression analysis: PMID 16672654]
   part of: maintenance of postsynaptic density structure (occurs in glutamatergic synapse (part of hippocampal formation)) [PMID 16672654]

Gene products: Arf6